Organism: Homo sapiens

Regulation collected from pathway and interaction resources:
Transcription factors without a cited paper, each regulates transcription of [this gene product]: STAT1 [KEGG, PAZAR, DoRothEA confidence A]

Intercellular roles and location: intracellular

Target: ZNF235
Identifier: Q14590
Protein name: Zinc finger protein 235